UTP--glucose-1-phosphate uridylyltransferase (Ugp2, UniProt F1LQ84)

Organism: not recorded
EC: 2.7.7.9
Copies in the complex: 8

Reactions catalysed:
Glucose 1-phosphate + Uridine triphosphate => Uridine diphosphate glucose + Pyrophosphate
Uridine diphosphate glucose + Pyrophosphate => Glucose 1-phosphate + Uridine triphosphate